TNRC6C
Organism: Homo sapiens
Identifier: Q9HCJ0
Protein name: Trinucleotide repeat-containing gene 6C protein

Regulation collected from pathway and interaction resources:
1. Binding partners, no direction known: AGO1 [HINT, IntAct; PMID 19383768, 35271311]; AGO2 [HINT, IntAct; PMID 19383768, 19838187, 21981923, 35271311]; AGO4 [HINT, IntAct; PMID 19383768, 33961781]; CNOT1 [DIP, HINT, IntAct; PMID 21984185, 21981923, 23463101]; CNOT2 [HINT, IntAct; PMID 21981923, 21984185]; PABPC1 [DIP, ELM, HINT, IntAct, Lit-BM-17; PMID 20098421, 19716330, 20181956, 21063388, 21981923, 23340509, 21984184]

Intercellular roles and location: intracellular